3-dehydroquinate dehydratase (gene AROQ, UniProt A7H1F1, HMDBP12868); also called 3-dehydroquinase, Type II DHQase

Organism: Campylobacter jejuni subsp. doylei 269.97
EC: 4.2.1.10
Specific function: Catalyzes a trans-dehydration via an enolate intermediate.
Domains: DHquinase_II (PF01220)

Pathways
Biosynthesis of amino acids (map01230); Biosynthesis of secondary metabolites (map01110); chorismate biosynthesis; Phenylalanine, tyrosine and tryptophan biosynthesis (map00400)

Associated metabolites
D-Erythrose

Gene Ontology
Biological process: cellular amino acid biosynthetic process; aromatic amino acid family biosynthetic process; chorismate biosynthetic process
Molecular function: 3-dehydroquinate dehydratase activity